Polyphenols from Thinned Young Apples: HPLC-HRMS Profile and Evaluation of Their Anti-Oxidant and Anti-Inflammatory Activities by Proteomic Studies
Polyphenols from Thinned Young Apples: HPLC-HRMS Profile and Evaluation of Their Anti-Oxidant and Anti-Inflammatory Activities by Proteomic Studies. Giulio Ferrario, et al. Antioxidants (Basel). 2022 Aug;11(8):1577. PMC9405250, F11

Signaling pathways in which HMOX1 is involved. (A) Heme degradation pathway promoted by HMOX1 occurring in the cytosol of the cell. Heme degradation occurs in the cytosol by the enzyme HMOX1; the reaction involves cytochrome P450 reductase, NADPH as cofactor and O2, leading to the production of NADP+, and an equimolar amount of biliverdin, carbon monoxide and iron (Fe2+). Specifically, biliverdin can be further converted to bilirubin by the enzyme biliverdin reductase (BVR). (B) Regulation of HMOX1 expression under homeostatic conditions. NRF2 is bound to KEAP1, ubiquitinated and targeted for proteasomal degradation. BACH1 binds the antioxidant response element (ARE) at the promoter of HMOX1, inhibiting transcription of the gene. (C) Regulation of HMOX1 expression during inflammation and oxidative stress. Increased intracellular heme levels lead BACH1 to dissociate from ARE, and reactive oxygen species (ROS), interacting with cysteine residues on KEAP1, cause dissociation from NRF2, which in turn migrates into the nucleus, binds ARE and promotes transcription of HMOX1 (adapted from []).

Candidate Homo sapiens genes, from OCR of the figure and alias matching: KEAP1, POR, HMOX1, BACH1, TXN
Candidate Mus musculus genes, from OCR of the figure and alias matching: Keap1, Por, H20, Hmox1, 106821731, Bach1
